Relations of Homo sapiens THOC5 in Comparative Toxicogenomics Database, through Pathway Commons
This database curates links between chemicals and genes. Its gene-to-gene pairs are inferred by rule, often only because both genes are linked to the same chemical, so the cited papers may not show a direct effect.

THOC5 has its expression controlled by INS [PMID 28628672].
THOC5 is affected by 2-methylcholine [PMID 21179406]; 3-isobutyl-1-methyl-7H-xanthine [PMID 28628672]; Bisphenol B [PMID 34186270]; FR900359 [PMID 37730182]; acrylamide [PMID 28959563, 32763439]; all-trans-retinoic acid [PMID 33167477]; atrazine [PMID 22378314]; benzo[a]pyrene [PMID 27901495]; bisphenol F [PMID 28628672, 34186270]; caffeine [PMID 35688186]; coumestrol [PMID 19167446]; dexamethasone [PMID 28628672]; indometacin [PMID 28628672]; ivermectin [PMID 32959892]; lead(0) [PMID 28903495]; quercetin [PMID 35688186]; silicon dioxide [PMID 25351596]; valproic acid [PMID 17292431, 25979313].